reticulon-4 receptor-like 1
KEGG ortholog K16660
Symbol: RTN4RL1, NGR3

Functional classification
* KEGG Orthology (KO) > Not Included in Pathway or Brite > Unclassified: signaling and cellular processes > Signaling proteins

Genes in model organisms
* Homo sapiens (human): RTN4RL1
* Mus musculus (house mouse): Rtn4rl1
* Rattus norvegicus (rat): Rtn4rl1
* Danio rerio (zebrafish): rtn4rl1a, rtn4rl1b

References
* Pignot V et al. Characterization of two novel proteins, NgRH1 and NgRH2, structurally and biochemically homologous to the Nogo-66 receptor. J Neurochem 85:717-28 (2003) PMID:12694398
* Borrie SC et al. The Nogo-66 receptor family in the intact and diseased CNS. Cell Tissue Res 349:105-17 (2012) PMID:22311207
